Pyocyanin effects on respiratory epithelium: relevance in Pseudomonas aeruginosa airway infections
Pyocyanin effects on respiratory epithelium: relevance in Pseudomonas aeruginosa airway infections. Balázs Rada, et al. Trends Microbiol. ;21(2):73-81. PMC3565070, F3

PYO produced by Pseudomonas aeruginosa enters the cytosol of airway epithelial cells and produces reactive oxygen species (ROS) by oxidizing its intracellular NADPH pool. Primary effects resulting from this are diminished reduced glutathione (GSH) and ATP levels, increased cytosolic redox potential (Eredox) and intracellular oxidative stress. Reduced GSH levels affect energy metabolism of the cells and inhibit ciliary beat frequency, V-ATPase activity and CFTR channel functions. Reduced NADPH levels inhibit antibacterial functions (bacterial killing) and PYO inactivation (mediated by peroxidases) due to reduced activity of epithelial NADPH oxidases, Duox1 and Duox2. Long-term effects of PYO manifest in transcriptional changes. PYO inhibits gene expression of the antioxidant and antimicrobial genes catalase and Duox. Several genes are induced in response to PYO including: oxidative stress-responsive genes, mucins, inflammatory cytokines and chemokines. The inflammatory changes evoked by PYO can be grouped into two major effects. First, PYO induces several genes mediating neutrophil recruitment to the airways. Second, PYO also induces mucin production in the airway epithelium mainly through activation of the EGFR signaling pathway. Abbreviations: CFTR, cystic fibrosis transmembrane conductance regulator; CXCL, chemokine (C-X-C motif) ligand; Duox, dual oxidase; Eredox, redox potential; EGFR, epidermal growth factor receptor; IL, interleukin; LPO, lactoperoxidase; MPO, myeloperoxidase; GSH, reduced glutathione; GSSG, oxidized glutathione.

Possible Homo sapiens genes, matched automatically to the figure's text: MPO, LPO, FOXA2, CXCL2, CXCL1, CXCL3, IL24, EGFR, HBEGF, MUC2, MUC5B, CXCR4, ICAM1, IL1R2, DUSP1, DDIT3, SOD2, HMOX1, CFTR
